Organism: Homo sapiens

Regulation collected from pathway and interaction resources:
- ATP6V0D1 (V-type proton ATPase subunit d 1) activates [this gene product] [HINT, Wang; PMID 26496610, 33065002, 35271311, 35672408, 35994636]
- ATP6V1D (V-type proton ATPase subunit D) activates [this gene product] [HINT, Wang; PMID 33961781, 35271311]
- ATP6V1F (V-type proton ATPase subunit F) activates [this gene product] [HINT, Wang; PMID 33961781, 35271311]
- ATP6V1G1 (V-type proton ATPase subunit G 1) activates [this gene product] [HINT, Wang; PMID 26496610, 35271311]
- REN (Renin) activates [this gene product] [CellPhoneDB, CellTalkDB, EMBRACE, Fantom5, HPMR, HPRD, KEGG, Ramilowski2015, SIGNOR, STRING, Wang, connectomeDB2020, iTALK; PMID 1204525512045250, 12045255]
- WNT3A (Protein Wnt-3a) acts on [this gene product] [CellTalkDB, EMBRACE, Fantom5, STRING, Wang, iTALK; PMID 32196115]
- Signalling regulators without a cited paper, each activates [this gene product]: ATP6V0A4, ATP6V0D2, ATP6V1B1, ATP6V1G2, ATP6V1G3, ATP6V1H [Wang]
- hsa-miR-140-3p targets the mRNA of [this gene product] [miRTarBase; PMID 26722475]
- Binding partners, no direction known: [this gene product] [BioGRID, HINT; PMID 21420935, 24472541]; UPK2 [HuRI, IntAct; PMID 32296183]

Intercellular roles and location: cell surface, extracellular, intracellular, plasma membrane, plasma membrane transmembrane, receptor, transmembrane, transmembrane predicted

Target: ATP6AP2
Identifier: O75787
Protein name: Renin receptor